Regulon: LutR regulon
Organism: Bacillus subtilis subsp. subtilis str. 168
Source: RegPrecise 3
Regulator type: Transcription factor
Regulation mode: repressor
Size: 5 genes in 3 operons
Method: comparative genomics reconstruction; positions are relative to the first gene's start codon
Biological process: Lactate utilization
Effector: L-lactate
Regulator family: GntR/Others
Regulator locus tag: BSU34180
Regulog: LutR - Bacillales

Regulated operons:
Operon lutP
  Site: CCAGTCATCAGATGATCAT at -78 (score 6.1)
  lutP (BSU34190): L-lactate permease
Operon lutR
  Site: ATGATCATCTGATGACTGG at -230 (score 5.3)
  lutR (BSU34180): Transcriptional regulator of L-lactate utilization, GntR family
Operon lutA-lutB-lutC
  Site: CAGGTCATCAGATGACCTG at -51 (score 6.5)
  lutA (BSU34050): Predicted L-lactate dehydrogenase, Fe-S oxidoreductase subunit
  lutB (BSU34040): Predicted L-lactate dehydrogenase, Iron-sulfur cluster-binding subunit
  lutC (BSU34030): Predicted L-lactate dehydrogenase, hypothetical protein subunit
